# VPS16
Organism: Homo sapiens

Complexes listed under this subunit:
- VPS33A x2, VPS16 [PDB; PDB:4bx9]
- FTS-Vps16 complex: VPS16, AKTIP [CORUM; PMID 18799622]
- Hook3-Vps16 complex: HOOK3, VPS16 [CORUM; PMID 18799622]
- Hook1-Vps16 complex: VPS16, HOOK1 [CORUM; PMID 18799622]
- Hook2-Vps16 complex: HOOK2, VPS16 [CORUM; PMID 18799622]